# PspF - Desulfovibrionales

Organism: Desulfovibrionales
Source: RegPrecise 3
Regulator type: Transcription factor
Regulation mode: activator
Genomes: Desulfovibrio desulfuricans G20 (3 genes); Desulfovibrio vulgaris Hildenborough (3 genes); Desulfovibrio vulgaris str. Miyazaki F (3 genes); Desulfomicrobium baculatum DSM 4028 (3 genes); Desulfovibrio magneticus RS-1 (2 genes)
Most common sites: CATGGTTTTTTATGCCATA, TATGGTTTAAATTGCTACT, AATGGTTTTGTATACCACA, TTTGGTGGATTTTACCAGT, TTTGGTGATTTTCACCAGA, TGTGGTTTCCATCACCAAT

Regulated gene orthologs, most conserved first:
- pspA (phage shock protein A): 5 of 5 genomes (Dde_3226, DVU2988, DvMF_1799, Dbac_1225, DMR_38330)
- pspB (phage shock protein B): 5 of 5 genomes (Dde_3225, DVU2987, DvMF_1800, Dbac_1224, DMR_38320)
- pspC (phage shock protein C): 4 of 5 genomes (Dde_3224, DVU2986, DvMF_1801, Dbac_1223)

Biological process: Phage shock response
Effector: PspA regulatory protein
Regulator family: Fis
